Pathway: Virion - Orthopoxvirus
KEGG reference pathway map03268
Class: Genetic Information Processing > Information processing in viruses

[Orthologs on the map]
- dystroglycan 1 (DAG1, K06265): human DAG1
- Orthopoxvirus protein A27 (A27L, K19263)
- Poxviridae DNA-directed RNA polymerase 18 kDa subunit (RPO18, K21081) [EC 2.7.7.6]
- Orthopoxvirus envelope protein A28 (A28L, K21529)
- Orthopoxvirus hemagglutinin (HA, K24599)
- Orthopoxvirus virion membrane protein A21 (A21L, K24600)
- Orthopoxvirus protein F9 (F9, K24601)
- Orthopoxvirus protein G3 (G3L, K24602)
- Orthopoxvirus myristoylated protein G9 (G9R, K24603)
- Orthopoxvirus late protein H2 (H2R, K24604)
- Orthopoxvirus protein I2 (I2L, K24605)
- Orthopoxvirus protein J5 (J5L, L5L, K24606)
- Orthopoxvirus protein L1 (L1R, K24607)
- Orthopoxvirus protein L5 (L5R, K24608)
- Orthopoxvirus protein A26 (A26L, K25071)
- Poxviridae DNA-directed RNA polymerase 147 kDa subunit (RPO147, K25273) [EC 2.7.7.6]
- Poxviridae DNA-directed RNA polymerase 133 kDa subunit (RPO132, K25274) [EC 2.7.7.6]
- Poxviridae DNA-directed RNA polymerase 30 kDa subunit (RPO30, K25275) [EC 2.7.7.6]
- Poxviridae DNA-directed RNA polymerase 35 kDa subunit (RPO35, K25276) [EC 2.7.7.6]
- Poxviridae DNA-directed RNA polymerase 22 kDa subunit (RPO22, K25277) [EC 2.7.7.6]
- Poxviridae DNA-directed RNA polymerase 7 kDa subunit (RPO7, K25278) [EC 2.7.7.6]
- Poxviridae DNA-directed RNA polymerase 19 kDa subunit (RPO19, K25279) [EC 2.7.7.6]
- Poxviridae protein A33 (A33R, K25940)
- Poxviridae protein A34 (A34R, K25941)
- Orthopoxvirus protein B5 (B5R, K25942)
- Orthopoxvirus serine proteinase inhibitor 3 (K2L, K25943)
- Poxviridae envelope phospholipase F13 (F13L, K25944) [EC 3.1.1.-]
- Poxviridae virion membrane protein A16 (A16L, K25945)
- Poxviridae protein O3 (O3L, K25946)
- Poxviridae protein I5 (I5L, K25954)
- Poxviridae virion membrane protein A14.5 (A14.5L, K25955)
- Poxviridae virion membrane protein A13 (A13L, K25956)
- Poxviridae virion membrane protein A9 (A9L, K25962)
- Poxviridae cell surface-binding protein (D8L, K25963)
- Poxviridae protein A2.5 (A2.5L, K25964)
- Poxviridae probable FAD-linked sulfhydryl oxidase (K25965) [EC 1.8.3.2]
- Poxviridae envelope protein H3 (H3L, K25967)
- Poxviridae virion membrane protein A14 (A14L, K25969)
- Poxviridae virion membrane protein A17 (A17L, K25970)
- Orthopoxvirus A-type inclusion protein A25 (A25, K25971)
- Poxviridae scaffold protein D13 (D13L, K25972)
- Orthopoxvirus 39kDa core protein (A4L, K25974)
- Poxviridae major core protein 4a (A10L, K25975)
- Poxviridae major core protein 4b (A3L, K25976)
- Poxviridae core protein VP8 (L4R, K25977)
- Orthopoxvirus complement control protein C3 (C3L, K25993)

[Compounds]
- Chondroitin sulfate (C00607)
- Heparan sulfate (C00925)

[Related pathways]
- RNA polymerase (map03020)

[References]
- Dubochet J et al. Structure of intracellular mature vaccinia virus observed by cryoelectron microscopy. J Virol 68:1935-41 (1994) PMID:8107253
- Condit RC et al. In a nutshell: structure and assembly of the vaccinia virion. Adv Virus Res 66:31-124 (2006) doi:10.1016/S0065-3527(06)66002-8
- Cyrklaff M et al. Cryo-electron tomography of vaccinia virus. Proc Natl Acad Sci U S A 102:2772-7 (2005) doi:10.1073/pnas.0409825102
- Su HP et al. The structure of the poxvirus A33 protein reveals a dimer of unique C-type lectin-like domains. J Virol 84:2502-10 (2010) doi:10.1128/JVI.02247-09
- Shchelkunov SN and Shchelkunova GA. Genes that Control Vaccinia Virus Immunogenicity. Acta Naturae 12:33-41 (2020) doi:10.32607/actanaturae.10935
- Chang TH et al. Crystal structure of vaccinia viral A27 protein reveals a novel structure critical for its function and complex formation with A26 protein. PLoS Pathog 9:e1003563 (2013) doi:10.1371/journal.ppat.1003563
- Bahar MW et al. Insights into the evolution of a complex virus from the crystal structure of vaccinia virus D13. Structure 19:1011-20 (2011) doi:10.1016/j.str.2011.03.023
- PubMed ids linked to this entry: 15699328, 16877059, 20032175, 21742267, 23990784, 8107253, 32477596
